ferrous chloride
organism not stated, Comparative Toxicogenomics Database, MeSH C029451

Ferrous chloride results in increased hydroxylation of protein:
- EPAS1 (PMID 12606543)

Interactions in context:
- 2,2'-Dipyridyl inhibits the reaction [ferrous chloride results in increased hydroxylation of EPAS1 protein] (PMID 12606543)
- [2,2'-Dipyridyl inhibits the reaction [ferrous chloride results in increased hydroxylation of EPAS1 protein]] inhibits the reaction [EPAS1 protein binds to VHL protein] (PMID 12606543)
- Cobalt inhibits the reaction [ferrous chloride results in increased hydroxylation of EPAS1 protein] (PMID 12606543)
- [Cobalt inhibits the reaction [ferrous chloride results in increased hydroxylation of EPAS1 protein]] inhibits the reaction [EPAS1 protein binds to VHL protein] (PMID 12606543)
- Deferoxamine inhibits the reaction [ferrous chloride results in increased hydroxylation of EPAS1 protein] (PMID 12606543)
- [Deferoxamine inhibits the reaction [ferrous chloride results in increased hydroxylation of EPAS1 protein]] inhibits the reaction [EPAS1 protein binds to VHL protein] (PMID 12606543)
- [ferrous chloride results in increased hydroxylation of EPAS1 protein] promotes the reaction [EPAS1 protein binds to VHL protein] (PMID 12606543)
- [ferrous chloride results in increased hydroxylation of EPAS1 protein] promotes the reaction [HIF1A protein binds to VHL protein] (PMID 12606543)
